Pathway figure: The HCV interactions (both direct and indirect) on the hepatocyte insulin signaling pathway
Paper: Current level of evidence on causal association between hepatitis C virus and type 2 diabetes: A review. Giacomo Gastaldi, et al. J Adv Res. 2017 Mar;8(2):149-159. PMC5272937, F1
Automatic matches of the figure's words to Homo sapiens gene names (unchecked): PI3, PKD1, PKD2, MTOR, IRS1

Caption: Schematic representation of the HCV interactions (both direct and indirect) on the hepatocyte insulin signaling pathway. HCV core can directly activate inhibitors of insulin signaling: the mammalian target of rapamycin (mTOR), the suppressor of cytokine signaling (SOCS)-3, and the c-Jun N-terminal kinase (JNK). HCV increases endoplasmic reticulum (ER) stress which can lead to the activation of the protein phosphatase 2A (PP2A), an inhibitor of Akt and AMP-activated kinase (AMPK) which are key regulators of gluconeogenesis. Other abbreviations: PKD1/2: protein kinase D1/2; p85/p110: subunits p85 and p110 of phosphatidylinositol 3-kinase.
